Probable phospholipid ABC transporter-binding protein mlaB (mlaB, b3191, UniProt P64602)

Organism: Escherichia coli K-12 MG1655
Location: Cytoplasm (Probable)
General function: Involved in phospholipid transporter activity
Specific function: Part of the ABC transporter complex mlaFEDB that actively prevents phospholipid accumulation at the cell surface. Probably maintains lipid asymmetry in the outer membrane by retrograde trafficking of phospholipids from the outer membrane to the inner membrane

Metabolites:
CDP-DG(10:0/10:0); CDP-DG(10:0/12:0); CDP-DG(10:0/14:0); CDP-DG(10:0/15:0); CDP-DG(10:0/16:0); CDP-DG(10:0/16:1(9Z)); CDP-DG(10:0/18:0); CDP-DG(10:0/18:1(9Z)); CDP-DG(10:0/19:1(9Z)); CDP-DG(12:0/10:0); CDP-DG(12:0/14:0); CDP-DG(12:0/15:0); CDP-DG(12:0/16:0); CDP-DG(12:0/16:1(9Z)); CDP-DG(12:0/18:0); CDP-DG(12:0/18:1(9Z)); CDP-DG(12:0/19:1(9Z)); CDP-DG(14:0/10:0); CDP-DG(14:0/12:0); CDP-DG(14:0/15:0); CDP-DG(14:0/16:0); CDP-DG(14:0/16:1(9Z)); CDP-DG(14:0/18:0); CDP-DG(14:0/18:1(9Z)); CDP-DG(14:0/19:1(9Z)); CDP-DG(15:0/10:0); CDP-DG(15:0/12:0); CDP-DG(15:0/14:0); CDP-DG(15:0/15:0); CDP-DG(15:0/16:0); CDP-DG(15:0/16:1(9Z)); CDP-DG(15:0/18:0); CDP-DG(15:0/18:1(9Z)); CDP-DG(15:0/19:1(9Z)); CDP-DG(16:0/10:0); CDP-DG(16:0/12:0); CDP-DG(16:0/14:0); CDP-DG(16:0/15:0); CDP-DG(16:0/16:0); CDP-DG(16:0/16:1(9Z)); CDP-DG(16:0/18:0); CDP-DG(16:0/18:1(11Z)); CDP-DG(16:0/18:1(9Z)); CDP-DG(16:0/19:1(9Z)); CDP-DG(16:1(9Z)/10:0); CDP-DG(16:1(9Z)/12:0); CDP-DG(16:1(9Z)/14:0); CDP-DG(16:1(9Z)/15:0); CDP-DG(16:1(9Z)/16:0); CDP-DG(16:1(9Z)/18:0); CDP-DG(16:1(9Z)/18:1(9Z)); CDP-DG(16:1(9Z)/19:1(9Z)); CDP-DG(18:0/10:0); CDP-DG(18:0/12:0); CDP-DG(18:0/14:0); CDP-DG(18:0/15:0); CDP-DG(18:0/16:0); CDP-DG(18:0/16:1(9Z)); CDP-DG(18:0/18:0); CDP-DG(18:0/18:1(11Z)); CDP-DG(18:0/18:1(9Z)); CDP-DG(18:0/19:1(9Z)); CDP-DG(18:1(11Z)/16:0); CDP-DG(18:1(11Z)/18:0); CDP-DG(18:1(11Z)/18:1(11Z)); CDP-DG(18:1(11Z)/18:1(9Z)); CDP-DG(18:1(11Z)/22:6(4Z,7Z,10Z,13Z,16Z,19Z)); CDP-DG(18:1(9Z)/10:0); CDP-DG(18:1(9Z)/12:0); CDP-DG(18:1(9Z)/14:0); CDP-DG(18:1(9Z)/15:0); CDP-DG(18:1(9Z)/16:0); CDP-DG(18:1(9Z)/16:1(9Z)); CDP-DG(18:1(9Z)/18:0); CDP-DG(18:1(9Z)/18:1(11Z)); CDP-DG(18:1(9Z)/18:1(9Z)); CDP-DG(18:1(9Z)/19:1(9Z)); CDP-DG(19:1(9Z)/10:0); CDP-DG(19:1(9Z)/12:0); CDP-DG(19:1(9Z)/14:0); CDP-DG(19:1(9Z)/15:0); CDP-DG(19:1(9Z)/16:0); CDP-DG(19:1(9Z)/16:1(9Z)); CDP-DG(19:1(9Z)/18:0); CDP-DG(19:1(9Z)/18:1(9Z)); CDP-DG(19:1(9Z)/19:1(9Z)); CL(18:1(9Z)/18:1(9Z)/18:1(9Z)/18:1(9Z)); PA(16:0/16:0); PA(16:0/18:1(11Z)); PA(16:0/18:1(9Z)); PA(16:0/18:2(9Z,12Z)); PA(16:0e/18:0); PA(18:0/18:2(9Z,12Z)); PA(18:1(11Z)/18:1(11Z)); PA(18:1(11Z)/18:1(9Z)); PA(18:1(9Z)/18:1(11Z)); PA(18:1(9Z)/18:1(9Z)); PA(20:4(5Z,8Z,11Z,14Z)e/2:0); PA(P-16:0e/18:2(9Z,12Z)); PE(10:0(3-OH)/10:0(3-OH)); PE(10:0(3-OH)/10:0); PE(10:0(3-OH)/12:0(3-OH)); PE(10:0(3-OH)/12:0); PE(10:0(3-OH)/14:0(3-OH)); PE(10:0(3-OH)/14:0); PE(10:0(3-OH)/15:0); PE(10:0(3-OH)/15:0cyclo); PE(10:0(3-OH)/16:0); PE(10:0(3-OH)/16:1(9Z)); PE(10:0(3-OH)/17:0cycw7c); PE(10:0(3-OH)/18:1(9Z)); PE(10:0(3-OH)/19:0cycv8c); PE(10:0(3-OH)/19:iso); PE(10:0/10:0(3-OH)); PE(10:0/10:0); PE(10:0/12:0(3-OH)); PE(10:0/12:0); PE(10:0/14:0(3-OH)); PE(10:0/14:0); PE(10:0/15:0); PE(10:0/16:0); PE(10:0/16:1(9Z)); PE(10:0/17:0cycw7c); PE(10:0/18:0); PE(10:0/18:1(11Z)); PE(10:0/19:0cycw8c); PE(10:0/19:1(12Z)); PE(10:0/19:iso); PE(12:0(3-OH)/10:0(3-OH)); PE(12:0(3-OH)/10:0); PE(12:0(3-OH)/12:0(3-OH)); PE(12:0(3-OH)/12:0); PE(12:0(3-OH)/14:0(3-OH)); PE(12:0(3-OH)/14:0); PE(12:0(3-OH)/15:0); PE(12:0(3-OH)/15:0cyclo); PE(12:0(3-OH)/16:0); PE(12:0(3-OH)/16:1(9Z)); PE(12:0(3-OH)/17:0cycw7c); PE(12:0(3-OH)/18:1(9Z)); PE(12:0(3-OH)/19:0cycv8c); PE(12:0(3-OH)/19:iso); PE(12:0/10:0(3-OH)); PE(12:0/10:0); PE(12:0/12:0(3-OH)); PE(12:0/12:0); PE(12:0/14:0(3-OH)); PE(12:0/14:0); PE(12:0/15:0); PE(12:0/16:0); PE(12:0/16:1(9Z)); PE(12:0/17:0cycw7c); PE(12:0/18:0); PE(12:0/18:1(11Z)); PE(12:0/19:0cycw8c); PE(12:0/19:1(12Z)); PE(12:0/19:iso); PE(14:0(3-OH)/10:0(3-OH)); PE(14:0(3-OH)/10:0); PE(14:0(3-OH)/12:0(3-OH)); PE(14:0(3-OH)/12:0); PE(14:0(3-OH)/14:0(3-OH)); PE(14:0(3-OH)/14:0); PE(14:0(3-OH)/15:0); PE(14:0(3-OH)/15:0cyclo); PE(14:0(3-OH)/16:0); PE(14:0(3-OH)/16:1(9Z)); PE(14:0(3-OH)/17:0cycw7c); PE(14:0(3-OH)/18:1(9Z)); PE(14:0(3-OH)/19:0cycv8c); PE(14:0(3-OH)/19:iso); PE(14:0/10:0(3-OH)); PE(14:0/10:0); PE(14:0/12:0(3-OH)); PE(14:0/12:0); PE(14:0/14:0(3-OH)); PE(14:0/14:0); PE(14:0/16:0); PE(14:0/16:1(9Z)); PE(14:0/17:0); PE(14:0/17:0cycw7c); PE(14:0/18:1(11Z)); PE(14:0/19:0); PE(14:0/19:iso); PE(15:0/10:0(3-OH)); PE(15:0/10:0); PE(15:0/12:0(3-OH)); PE(15:0/12:0); PE(15:0/14:0(3-OH)); PE(15:0/17:0cycw7c); PE(15:0/19:iso); PE(15:0cyclo/10:0(3-OH)); PE(15:0cyclo/12:0(3-OH)); PE(15:0cyclo/14:0(3-OH)); PE(15:0cyclo/19:iso); PE(16:0/10:0(3-OH)); PE(16:0/10:0); PE(16:0/12:0(3-OH)); PE(16:0/12:0); PE(16:0/14:0(3-OH)); PE(16:0/14:0); PE(16:0/16:0); PE(16:0/16:1(9Z)); PE(16:0/17:0); PE(16:0/17:0cycw7c); PE(16:0/18:1(11Z)); PE(16:0/19:0); PE(16:0/19:0cycw8c); PE(16:0/19:iso); PE(16:1(9Z)/10:0(3-OH)); PE(16:1(9Z)/10:0); PE(16:1(9Z)/12:0(3-OH)); PE(16:1(9Z)/12:0); PE(16:1(9Z)/14:0(3-OH)); PE(16:1(9Z)/14:0); PE(16:1(9Z)/16:0); PE(16:1(9Z)/16:1(9Z)); PE(16:1(9Z)/17:0); PE(16:1(9Z)/18:1(11Z)); PE(16:1(9Z)/19:0); PE(16:1(9Z)/19:iso); PE(17:0/14:0); PE(17:0/16:0); PE(17:0/16:1(9Z)); PE(17:0/17:0); PE(17:0/18:1(11Z)); PE(17:0/19:0); PE(17:0cycw7c/10:0(3-OH)); PE(17:0cycw7c/10:0); PE(17:0cycw7c/12:0(3-OH)); PE(17:0cycw7c/12:0); PE(17:0cycw7c/14:0(3-OH)); PE(17:0cycw7c/17:0cycw7c); PE(17:0cycw7c/19:iso); PE(18:0/10:0); PE(18:0/12:0); PE(18:0/17:0cycw7c); PE(18:1(11Z)/10:0); PE(18:1(11Z)/12:0); PE(18:1(11Z)/14:0); PE(18:1(11Z)/16:0); PE(18:1(11Z)/16:1(9Z)); PE(18:1(11Z)/17:0); PE(18:1(11Z)/18:1(11Z)); PE(18:1(11Z)/19:0); PE(18:1(9Z)/10:0(3-OH)); PE(18:1(9Z)/12:0(3-OH)); PE(18:1(9Z)/14:0(3-OH)); PE(18:1(9Z)/19:iso); PE(19:0/14:0); PE(19:0/16:0); PE(19:0/16:1(9Z)); PE(19:0/17:0); PE(19:0/18:1(11Z)); PE(19:0/19:0); PE(19:0cycv8c/10:0(3-OH)); PE(19:0cycv8c/12:0(3-OH)); PE(19:0cycv8c/14:0(3-OH)); PE(19:0cycv8c/19:iso); PE(19:0cycw8c/10:0); PE(19:0cycw8c/12:0); PE(19:0cycw8c/17:0cycw7c); PE(19:1(12Z)/10:0); PE(19:1(12Z)/12:0); PE(19:iso/10:0(3-OH)); PE(19:iso/10:0); PE(19:iso/12:0(3-OH)); PE(19:iso/12:0); PE(19:iso/14:0(3-OH)); PE(19:iso/14:0); PE(19:iso/15:0); PE(19:iso/15:0cyclo); PE(19:iso/16:0); PE(19:iso/16:1(9Z)); PE(19:iso/17:0cycw7c); PE(19:iso/18:1(9Z)); PE(19:iso/19:0cycv8c); PE(19:iso/19:iso); PG(10:0(3-OH)/10:0(3-OH)); PG(10:0(3-OH)/10:0); PG(10:0(3-OH)/12:0(3-OH)); PG(10:0(3-OH)/12:0); PG(10:0(3-OH)/14:0(3-OH)); PG(10:0(3-OH)/14:0); PG(10:0(3-OH)/15:0); PG(10:0(3-OH)/15:0cyclo); PG(10:0(3-OH)/16:0); PG(10:0(3-OH)/16:1(9Z)); PG(10:0(3-OH)/17:0cycw7c); PG(10:0(3-OH)/18:1(9Z)); PG(10:0(3-OH)/19:0cycv8c); PG(10:0(3-OH)/19:iso); PG(10:0/10:0(3-OH)); PG(10:0/12:0(3-OH)); PG(10:0/14:0(3-OH)); PG(10:0/19:iso); PG(12:0(3-OH)/10:0(3-OH)); PG(12:0(3-OH)/10:0); PG(12:0(3-OH)/12:0(3-OH)); PG(12:0(3-OH)/12:0); PG(12:0(3-OH)/14:0(3-OH)); PG(12:0(3-OH)/14:0); PG(12:0(3-OH)/15:0); PG(12:0(3-OH)/15:0cyclo); PG(12:0(3-OH)/16:0); PG(12:0(3-OH)/16:1(9Z)); PG(12:0(3-OH)/17:0cycw7c); PG(12:0(3-OH)/18:1(9Z)); PG(12:0(3-OH)/19:0cycv8c); PG(12:0(3-OH)/19:iso); PG(12:0/10:0(3-OH)); PG(12:0/12:0(3-OH)); PG(12:0/14:0(3-OH)); PG(12:0/19:iso); PG(14:0(3-OH)/10:0(3-OH)); PG(14:0(3-OH)/10:0); PG(14:0(3-OH)/12:0(3-OH)); PG(14:0(3-OH)/12:0); PG(14:0(3-OH)/14:0(3-OH)); PG(14:0(3-OH)/14:0); PG(14:0(3-OH)/15:0); PG(14:0(3-OH)/15:0cyclo); PG(14:0(3-OH)/16:0); PG(14:0(3-OH)/16:1(9Z)); PG(14:0(3-OH)/17:0cycw7c); PG(14:0(3-OH)/18:1(9Z)); PG(14:0(3-OH)/19:0cycv8c); PG(14:0(3-OH)/19:iso); PG(14:0/10:0(3-OH)); PG(14:0/12:0(3-OH)); PG(14:0/14:0(3-OH)); PG(14:0/14:0); PG(14:0/16:0); PG(14:0/16:1(9Z)); PG(14:0/17:0); PG(14:0/17:0cycw7c); PG(14:0/18:1(11Z)); PG(14:0/19:0); PG(14:0/19:iso); PG(15:0/10:0(3-OH)); PG(15:0/12:0(3-OH)); PG(15:0/14:0(3-OH)); PG(15:0/17:0cycw7c); PG(15:0/19:iso); PG(15:0cyclo/10:0(3-OH)); PG(15:0cyclo/12:0(3-OH)); PG(15:0cyclo/14:0(3-OH)); PG(15:0cyclo/19:iso); PG(16:0/10:0(3-OH)); PG(16:0/12:0(3-OH)); PG(16:0/14:0(3-OH)); PG(16:0/14:0); PG(16:0/16:0); PG(16:0/16:1(9Z)); PG(16:0/17:0); PG(16:0/17:0cycw7c); PG(16:0/18:0); PG(16:0/18:1(11Z)); PG(16:0/19:0); PG(16:0/19:0cycw8c); PG(16:0/19:iso); PG(16:1(9Z)/10:0(3-OH)); PG(16:1(9Z)/12:0(3-OH)); PG(16:1(9Z)/14:0(3-OH)); PG(16:1(9Z)/14:0); PG(16:1(9Z)/16:0); PG(16:1(9Z)/16:1(9Z)); PG(16:1(9Z)/17:0); PG(16:1(9Z)/18:1(11Z)); PG(16:1(9Z)/19:0); PG(16:1(9Z)/19:iso); PG(17:0/14:0); PG(17:0/16:0); PG(17:0/16:1(9Z)); PG(17:0/17:0); PG(17:0/18:1(11Z)); PG(17:0/19:0); PG(17:0cycw7c/10:0(3-OH)); PG(17:0cycw7c/12:0(3-OH)); PG(17:0cycw7c/14:0(3-OH)); PG(17:0cycw7c/19:iso); PG(18:1(11Z)/14:0); PG(18:1(11Z)/16:0); PG(18:1(11Z)/16:1(9Z)); PG(18:1(11Z)/17:0); PG(18:1(11Z)/18:1(11Z)); PG(18:1(11Z)/19:0); PG(18:1(9Z)/10:0(3-OH)); PG(18:1(9Z)/12:0(3-OH)); PG(18:1(9Z)/14:0(3-OH)); PG(18:1(9Z)/19:iso); PG(19:0/14:0); PG(19:0/16:0); PG(19:0/16:1(9Z)); PG(19:0/17:0); PG(19:0/18:1(11Z)); PG(19:0/19:0); PG(19:0cycv8c/10:0(3-OH)); PG(19:0cycv8c/12:0(3-OH)); PG(19:0cycv8c/14:0(3-OH)); PG(19:0cycv8c/19:iso); PG(19:iso/10:0(3-OH)); PG(19:iso/10:0); PG(19:iso/12:0(3-OH)); PG(19:iso/12:0); PG(19:iso/14:0(3-OH)); PG(19:iso/14:0); PG(19:iso/15:0); PG(19:iso/15:0cyclo); PG(19:iso/16:0); PG(19:iso/16:1(9Z)); PG(19:iso/17:0cycw7c); PG(19:iso/18:1(9Z)); PG(19:iso/19:0cycv8c); PG(19:iso/19:iso); PS(10:0(3-OH)/10:0(3-OH)); PS(10:0(3-OH)/10:0); PS(10:0(3-OH)/12:0(3-OH)); PS(10:0(3-OH)/12:0); PS(10:0(3-OH)/14:0(3-OH)); PS(10:0(3-OH)/14:0); PS(10:0(3-OH)/15:0); PS(10:0(3-OH)/15:0cyclo); PS(10:0(3-OH)/16:0); PS(10:0(3-OH)/16:1(9Z)); PS(10:0(3-OH)/17:0cycw7c); PS(10:0(3-OH)/18:1(9Z)); PS(10:0(3-OH)/19:0cycv8c); PS(10:0(3-OH)/19:iso); PS(10:0/10:0(3-OH)); PS(10:0/12:0(3-OH)); PS(10:0/14:0(3-OH)); PS(10:0/19:iso); PS(12:0(3-OH)/10:0(3-OH)); PS(12:0(3-OH)/10:0); PS(12:0(3-OH)/12:0(3-OH)); PS(12:0(3-OH)/12:0); PS(12:0(3-OH)/14:0(3-OH)); PS(12:0(3-OH)/14:0); PS(12:0(3-OH)/15:0); PS(12:0(3-OH)/15:0cyclo); PS(12:0(3-OH)/16:0); PS(12:0(3-OH)/16:1(9Z)); PS(12:0(3-OH)/17:0cycw7c); PS(12:0(3-OH)/18:1(9Z)); PS(12:0(3-OH)/19:0cycv8c); PS(12:0(3-OH)/19:iso); PS(12:0/10:0(3-OH)); PS(12:0/12:0(3-OH)); PS(12:0/14:0(3-OH)); PS(12:0/19:iso); PS(14:0(3-OH)/10:0(3-OH)); PS(14:0(3-OH)/10:0); PS(14:0(3-OH)/12:0(3-OH)); PS(14:0(3-OH)/12:0); PS(14:0(3-OH)/14:0(3-OH)); PS(14:0(3-OH)/14:0); PS(14:0(3-OH)/15:0); PS(14:0(3-OH)/15:0cyclo); PS(14:0(3-OH)/16:0); PS(14:0(3-OH)/16:1(9Z)); PS(14:0(3-OH)/17:0cycw7c); PS(14:0(3-OH)/18:1(9Z)); PS(14:0(3-OH)/19:0cycv8c); PS(14:0(3-OH)/19:iso); PS(14:0/10:0(3-OH)); PS(14:0/12:0(3-OH)); PS(14:0/14:0(3-OH)); PS(14:0/14:0); PS(14:0/16:0); PS(14:0/16:1(9Z)); PS(14:0/17:0); PS(14:0/18:1(11Z)); PS(14:0/19:0); PS(14:0/19:iso); PS(15:0/10:0(3-OH)); PS(15:0/12:0(3-OH)); PS(15:0/14:0(3-OH)); PS(15:0/19:iso); PS(15:0cyclo/10:0(3-OH)); PS(15:0cyclo/12:0(3-OH)); PS(15:0cyclo/14:0(3-OH)); PS(15:0cyclo/19:iso); PS(16:0/10:0(3-OH)); PS(16:0/12:0(3-OH)); PS(16:0/14:0(3-OH)); PS(16:0/14:0); PS(16:0/16:0); PS(16:0/16:1(9Z)); PS(16:0/17:0); PS(16:0/18:1(11Z)); PS(16:0/19:0); PS(16:0/19:iso); PS(16:1(9Z)/10:0(3-OH)); PS(16:1(9Z)/12:0(3-OH)); PS(16:1(9Z)/14:0(3-OH)); PS(16:1(9Z)/14:0); PS(16:1(9Z)/16:0); PS(16:1(9Z)/16:1(9Z)); PS(16:1(9Z)/17:0); PS(16:1(9Z)/18:1(11Z)); PS(16:1(9Z)/19:0); PS(16:1(9Z)/19:iso); PS(17:0/14:0); PS(17:0/16:0); PS(17:0/16:1(9Z)); PS(17:0/17:0); PS(17:0/18:1(11Z)); PS(17:0/19:0); PS(17:0cycw7c/10:0(3-OH)); PS(17:0cycw7c/12:0(3-OH)); PS(17:0cycw7c/14:0(3-OH)); PS(17:0cycw7c/19:iso); PS(18:1(11Z)/14:0); PS(18:1(11Z)/16:0); PS(18:1(11Z)/16:1(9Z)); PS(18:1(11Z)/17:0); PS(18:1(11Z)/18:1(11Z)); PS(18:1(11Z)/19:0); PS(18:1(9Z)/10:0(3-OH)); PS(18:1(9Z)/12:0(3-OH)); PS(18:1(9Z)/14:0(3-OH)); PS(18:1(9Z)/19:iso); PS(19:0/14:0); PS(19:0/16:0); PS(19:0/16:1(9Z)); PS(19:0/17:0); PS(19:0/18:1(11Z)); PS(19:0/19:0); PS(19:0cycv8c/10:0(3-OH)); PS(19:0cycv8c/12:0(3-OH)); PS(19:0cycv8c/14:0(3-OH)); PS(19:0cycv8c/19:iso); PS(19:iso/10:0(3-OH)); PS(19:iso/10:0); PS(19:iso/12:0(3-OH)); PS(19:iso/12:0); PS(19:iso/14:0(3-OH)); PS(19:iso/14:0); PS(19:iso/15:0); PS(19:iso/15:0cyclo); PS(19:iso/16:0); PS(19:iso/16:1(9Z)); PS(19:iso/17:0cycw7c); PS(19:iso/18:1(9Z)); PS(19:iso/19:0cycv8c); PS(19:iso/19:iso)

References:
PMID 9278503, PMID 16738553, PMID 19383799